L-Xylono-1,4-lactone
KEGG compound C02994

Properties:
  Formula: C5H8O5
  Exact mass: 148.0372
  Mol weight: 148.11

Reactions:
  L-Xylose + NADP+ <=> L-Xylono-1,4-lactone + NADPH + H+ (R03586, EC 1.1.1.113)

Cross-references:
  PubChem: 5903
  ChEBI: 18118
  NIKKAJI: J2.364.740K
